Curated chemical-gene interactions, Comparative Toxicogenomics Database (part 3 of 6)
Organism: Ovis aries

- [[the compound co-treated with Pantothenic Acid co-treated with INS protein co-treated with Dexamethasone co-treated with 1-Methyl-3-isobutylxanthine co-treated with Rosiglitazone] results in increased susceptibility to bisphenol A] which results in decreased expression of GAPDHS mRNA (PMID 35504463)
- [[the compound co-treated with Pantothenic Acid co-treated with INS protein co-treated with Dexamethasone co-treated with 1-Methyl-3-isobutylxanthine co-treated with Rosiglitazone] results in increased susceptibility to bisphenol A] which results in decreased expression of GDF15 mRNA (PMID 35504463)
- [[the compound co-treated with Pantothenic Acid co-treated with INS protein co-treated with Dexamethasone co-treated with 1-Methyl-3-isobutylxanthine co-treated with Rosiglitazone] results in increased susceptibility to bisphenol A] which results in decreased expression of GFOD1 mRNA (PMID 35504463)
- [[the compound co-treated with Pantothenic Acid co-treated with INS protein co-treated with Dexamethasone co-treated with 1-Methyl-3-isobutylxanthine co-treated with Rosiglitazone] results in increased susceptibility to bisphenol A] which results in increased expression of GJA4 mRNA (PMID 35504463)
- [[the compound co-treated with Pantothenic Acid co-treated with INS protein co-treated with Dexamethasone co-treated with 1-Methyl-3-isobutylxanthine co-treated with Rosiglitazone] results in increased susceptibility to bisphenol A] which results in decreased expression of GJA5 mRNA (PMID 35504463)
- [[the compound co-treated with Pantothenic Acid co-treated with INS protein co-treated with Dexamethasone co-treated with 1-Methyl-3-isobutylxanthine co-treated with Rosiglitazone] results in increased susceptibility to bisphenol A] which results in decreased expression of GNAT2 mRNA (PMID 35504463)
- [[the compound co-treated with Pantothenic Acid co-treated with INS protein co-treated with Dexamethasone co-treated with 1-Methyl-3-isobutylxanthine co-treated with Rosiglitazone] results in increased susceptibility to bisphenol A] which results in increased expression of GPAM mRNA (PMID 35504463)
- [[the compound co-treated with Pantothenic Acid co-treated with INS protein co-treated with Dexamethasone co-treated with 1-Methyl-3-isobutylxanthine co-treated with Rosiglitazone] results in increased susceptibility to bisphenol A] which results in decreased expression of GPATCH2L mRNA (PMID 35504463)
- [[the compound co-treated with Pantothenic Acid co-treated with INS protein co-treated with Dexamethasone co-treated with 1-Methyl-3-isobutylxanthine co-treated with Rosiglitazone] results in increased susceptibility to bisphenol A] which results in increased expression of GPD1 mRNA (PMID 35504463)
- [[the compound co-treated with Pantothenic Acid co-treated with INS protein co-treated with Dexamethasone co-treated with 1-Methyl-3-isobutylxanthine co-treated with Rosiglitazone] results in increased susceptibility to bisphenol A] which results in decreased expression of GPM6A mRNA (PMID 35504463)
- [[the compound co-treated with Pantothenic Acid co-treated with INS protein co-treated with Dexamethasone co-treated with 1-Methyl-3-isobutylxanthine co-treated with Rosiglitazone] results in increased susceptibility to bisphenol A] which results in decreased expression of GPR137B mRNA (PMID 35504463)
- [[the compound co-treated with Pantothenic Acid co-treated with INS protein co-treated with Dexamethasone co-treated with 1-Methyl-3-isobutylxanthine co-treated with Rosiglitazone] results in increased susceptibility to bisphenol A] which results in decreased expression of GPRC5B mRNA (PMID 35504463)
- [[the compound co-treated with Pantothenic Acid co-treated with INS protein co-treated with Dexamethasone co-treated with 1-Methyl-3-isobutylxanthine co-treated with Rosiglitazone] results in increased susceptibility to bisphenol A] which results in decreased expression of GPSM1 mRNA (PMID 35504463)
- [[the compound co-treated with Pantothenic Acid co-treated with INS protein co-treated with Dexamethasone co-treated with 1-Methyl-3-isobutylxanthine co-treated with Rosiglitazone] results in increased susceptibility to bisphenol A] which results in decreased expression of GSDME mRNA (PMID 35504463)
- [[the compound co-treated with Pantothenic Acid co-treated with INS protein co-treated with Dexamethasone co-treated with 1-Methyl-3-isobutylxanthine co-treated with Rosiglitazone] results in increased susceptibility to bisphenol A] which results in decreased expression of GTF2E1 mRNA (PMID 35504463)
- [[the compound co-treated with Pantothenic Acid co-treated with INS protein co-treated with Dexamethasone co-treated with 1-Methyl-3-isobutylxanthine co-treated with Rosiglitazone] results in increased susceptibility to bisphenol A] which results in decreased expression of GTF3C4 mRNA (PMID 35504463)
- [[the compound co-treated with Pantothenic Acid co-treated with INS protein co-treated with Dexamethasone co-treated with 1-Methyl-3-isobutylxanthine co-treated with Rosiglitazone] results in increased susceptibility to bisphenol A] which results in decreased expression of GUCY1B3 mRNA (PMID 35504463)
- [[the compound co-treated with Pantothenic Acid co-treated with INS protein co-treated with Dexamethasone co-treated with 1-Methyl-3-isobutylxanthine co-treated with Rosiglitazone] results in increased susceptibility to bisphenol A] which results in decreased expression of H6PD mRNA (PMID 35504463)
- [[the compound co-treated with Pantothenic Acid co-treated with INS protein co-treated with Dexamethasone co-treated with 1-Methyl-3-isobutylxanthine co-treated with Rosiglitazone] results in increased susceptibility to bisphenol A] which results in decreased expression of HBEGF mRNA (PMID 35504463)
- [[the compound co-treated with Pantothenic Acid co-treated with INS protein co-treated with Dexamethasone co-treated with 1-Methyl-3-isobutylxanthine co-treated with Rosiglitazone] results in increased susceptibility to bisphenol A] which results in decreased expression of HCN2 mRNA (PMID 35504463)
- [[the compound co-treated with Pantothenic Acid co-treated with INS protein co-treated with Dexamethasone co-treated with 1-Methyl-3-isobutylxanthine co-treated with Rosiglitazone] results in increased susceptibility to bisphenol A] which results in decreased expression of HEG1 mRNA (PMID 35504463)
- [[the compound co-treated with Pantothenic Acid co-treated with INS protein co-treated with Dexamethasone co-treated with 1-Methyl-3-isobutylxanthine co-treated with Rosiglitazone] results in increased susceptibility to bisphenol A] which results in decreased expression of HELZ mRNA (PMID 35504463)
- [[the compound co-treated with Pantothenic Acid co-treated with INS protein co-treated with Dexamethasone co-treated with 1-Methyl-3-isobutylxanthine co-treated with Rosiglitazone] results in increased susceptibility to bisphenol A] which results in increased expression of HIF3A mRNA (PMID 35504463)
- [[the compound co-treated with Pantothenic Acid co-treated with INS protein co-treated with Dexamethasone co-treated with 1-Methyl-3-isobutylxanthine co-treated with Rosiglitazone] results in increased susceptibility to bisphenol A] which results in decreased expression of HIPK2 mRNA (PMID 35504463)
- [[the compound co-treated with Pantothenic Acid co-treated with INS protein co-treated with Dexamethasone co-treated with 1-Methyl-3-isobutylxanthine co-treated with Rosiglitazone] results in increased susceptibility to bisphenol A] which results in decreased expression of HMBOX1 mRNA (PMID 35504463)
- [[the compound co-treated with Pantothenic Acid co-treated with INS protein co-treated with Dexamethasone co-treated with 1-Methyl-3-isobutylxanthine co-treated with Rosiglitazone] results in increased susceptibility to bisphenol A] which results in decreased expression of HMCN1 mRNA (PMID 35504463)
- [[the compound co-treated with Pantothenic Acid co-treated with INS protein co-treated with Dexamethasone co-treated with 1-Methyl-3-isobutylxanthine co-treated with Rosiglitazone] results in increased susceptibility to bisphenol A] which results in decreased expression of HNF4G mRNA (PMID 35504463)
- [[the compound co-treated with Pantothenic Acid co-treated with INS protein co-treated with Dexamethasone co-treated with 1-Methyl-3-isobutylxanthine co-treated with Rosiglitazone] results in increased susceptibility to bisphenol A] which results in decreased expression of HOOK3 mRNA (PMID 35504463)
- [[the compound co-treated with Pantothenic Acid co-treated with INS protein co-treated with Dexamethasone co-treated with 1-Methyl-3-isobutylxanthine co-treated with Rosiglitazone] results in increased susceptibility to bisphenol A] which results in increased expression of HSD11B2 mRNA (PMID 35504463)
- [[the compound co-treated with Pantothenic Acid co-treated with INS protein co-treated with Dexamethasone co-treated with 1-Methyl-3-isobutylxanthine co-treated with Rosiglitazone] results in increased susceptibility to bisphenol A] which results in decreased expression of HSPG2 mRNA (PMID 35504463)
- [[the compound co-treated with Pantothenic Acid co-treated with INS protein co-treated with Dexamethasone co-treated with 1-Methyl-3-isobutylxanthine co-treated with Rosiglitazone] results in increased susceptibility to bisphenol A] which results in decreased expression of HYCC2 mRNA (PMID 35504463)
- [[the compound co-treated with Pantothenic Acid co-treated with INS protein co-treated with Dexamethasone co-treated with 1-Methyl-3-isobutylxanthine co-treated with Rosiglitazone] results in increased susceptibility to bisphenol A] which results in decreased expression of IDH1 mRNA (PMID 35504463)
- [[the compound co-treated with Pantothenic Acid co-treated with INS protein co-treated with Dexamethasone co-treated with 1-Methyl-3-isobutylxanthine co-treated with Rosiglitazone] results in increased susceptibility to bisphenol A] which results in decreased expression of IER3 mRNA (PMID 35504463)
- [[the compound co-treated with Pantothenic Acid co-treated with INS protein co-treated with Dexamethasone co-treated with 1-Methyl-3-isobutylxanthine co-treated with Rosiglitazone] results in increased susceptibility to bisphenol A] which results in decreased expression of IGDCC4 mRNA (PMID 35504463)
- [[the compound co-treated with Pantothenic Acid co-treated with INS protein co-treated with Dexamethasone co-treated with 1-Methyl-3-isobutylxanthine co-treated with Rosiglitazone] results in increased susceptibility to bisphenol A] which results in decreased expression of IGF2R mRNA (PMID 35504463)
- [[the compound co-treated with Pantothenic Acid co-treated with INS protein co-treated with Dexamethasone co-treated with 1-Methyl-3-isobutylxanthine co-treated with Rosiglitazone] results in increased susceptibility to bisphenol A] which results in decreased expression of IGFBP6 mRNA (PMID 35504463)
- [[the compound co-treated with Pantothenic Acid co-treated with INS protein co-treated with Dexamethasone co-treated with 1-Methyl-3-isobutylxanthine co-treated with Rosiglitazone] results in increased susceptibility to bisphenol A] which results in decreased expression of IGSF10 mRNA (PMID 35504463)
- [[the compound co-treated with Pantothenic Acid co-treated with INS protein co-treated with Dexamethasone co-treated with 1-Methyl-3-isobutylxanthine co-treated with Rosiglitazone] results in increased susceptibility to bisphenol A] which results in decreased expression of IGSF9B mRNA (PMID 35504463)
- [[the compound co-treated with Pantothenic Acid co-treated with INS protein co-treated with Dexamethasone co-treated with 1-Methyl-3-isobutylxanthine co-treated with Rosiglitazone] results in increased susceptibility to bisphenol A] which results in decreased expression of IL6 mRNA (PMID 35504463)
- [the compound co-treated with Pantothenic Acid co-treated with INS protein co-treated with Dexamethasone co-treated with 1-Methyl-3-isobutylxanthine co-treated with Rosiglitazone] results in increased susceptibility to bisphenol A (PMID 35504463)
- [[the compound co-treated with Pantothenic Acid co-treated with INS protein co-treated with Dexamethasone co-treated with 1-Methyl-3-isobutylxanthine co-treated with Rosiglitazone] results in increased susceptibility to bisphenol A] which results in decreased expression of IQGAP2 mRNA (PMID 35504463)
- [[the compound co-treated with Pantothenic Acid co-treated with INS protein co-treated with Dexamethasone co-treated with 1-Methyl-3-isobutylxanthine co-treated with Rosiglitazone] results in increased susceptibility to bisphenol A] which results in decreased expression of ITGA11 mRNA (PMID 35504463)
- [[the compound co-treated with Pantothenic Acid co-treated with INS protein co-treated with Dexamethasone co-treated with 1-Methyl-3-isobutylxanthine co-treated with Rosiglitazone] results in increased susceptibility to bisphenol A] which results in decreased expression of ITGA1 mRNA (PMID 35504463)
- [[the compound co-treated with Pantothenic Acid co-treated with INS protein co-treated with Dexamethasone co-treated with 1-Methyl-3-isobutylxanthine co-treated with Rosiglitazone] results in increased susceptibility to bisphenol A] which results in decreased expression of ITGA2 mRNA (PMID 35504463)
- [[the compound co-treated with Pantothenic Acid co-treated with INS protein co-treated with Dexamethasone co-treated with 1-Methyl-3-isobutylxanthine co-treated with Rosiglitazone] results in increased susceptibility to bisphenol A] which results in decreased expression of ITGA7 mRNA (PMID 35504463)
- [[the compound co-treated with Pantothenic Acid co-treated with INS protein co-treated with Dexamethasone co-treated with 1-Methyl-3-isobutylxanthine co-treated with Rosiglitazone] results in increased susceptibility to bisphenol A] which results in decreased expression of ITGA8 mRNA (PMID 35504463)
- [[the compound co-treated with Pantothenic Acid co-treated with INS protein co-treated with Dexamethasone co-treated with 1-Methyl-3-isobutylxanthine co-treated with Rosiglitazone] results in increased susceptibility to bisphenol A] which results in decreased expression of ITGA9 mRNA (PMID 35504463)
- [[the compound co-treated with Pantothenic Acid co-treated with INS protein co-treated with Dexamethasone co-treated with 1-Methyl-3-isobutylxanthine co-treated with Rosiglitazone] results in increased susceptibility to bisphenol A] which results in decreased expression of ITGB8 mRNA (PMID 35504463)
- [[the compound co-treated with Pantothenic Acid co-treated with INS protein co-treated with Dexamethasone co-treated with 1-Methyl-3-isobutylxanthine co-treated with Rosiglitazone] results in increased susceptibility to bisphenol A] which results in decreased expression of JADE1 mRNA (PMID 35504463)
- [[the compound co-treated with Pantothenic Acid co-treated with INS protein co-treated with Dexamethasone co-treated with 1-Methyl-3-isobutylxanthine co-treated with Rosiglitazone] results in increased susceptibility to bisphenol A] which results in decreased expression of JAG1 mRNA (PMID 35504463)
- [[the compound co-treated with Pantothenic Acid co-treated with INS protein co-treated with Dexamethasone co-treated with 1-Methyl-3-isobutylxanthine co-treated with Rosiglitazone] results in increased susceptibility to bisphenol A] which results in decreased expression of JUNB mRNA (PMID 35504463)
- [[the compound co-treated with Pantothenic Acid co-treated with INS protein co-treated with Dexamethasone co-treated with 1-Methyl-3-isobutylxanthine co-treated with Rosiglitazone] results in increased susceptibility to bisphenol A] which results in decreased expression of KATNAL1 mRNA (PMID 35504463)
- [[the compound co-treated with Pantothenic Acid co-treated with INS protein co-treated with Dexamethasone co-treated with 1-Methyl-3-isobutylxanthine co-treated with Rosiglitazone] results in increased susceptibility to bisphenol A] which results in decreased expression of KCP mRNA (PMID 35504463)
- [[the compound co-treated with Pantothenic Acid co-treated with INS protein co-treated with Dexamethasone co-treated with 1-Methyl-3-isobutylxanthine co-treated with Rosiglitazone] results in increased susceptibility to bisphenol A] which results in decreased expression of KIAA1958 mRNA (PMID 35504463)
- [[the compound co-treated with Pantothenic Acid co-treated with INS protein co-treated with Dexamethasone co-treated with 1-Methyl-3-isobutylxanthine co-treated with Rosiglitazone] results in increased susceptibility to bisphenol A] which results in decreased expression of KIF21B mRNA (PMID 35504463)
- [[the compound co-treated with Pantothenic Acid co-treated with INS protein co-treated with Dexamethasone co-treated with 1-Methyl-3-isobutylxanthine co-treated with Rosiglitazone] results in increased susceptibility to bisphenol A] which results in decreased expression of KIF3A mRNA (PMID 35504463)
- [[the compound co-treated with Pantothenic Acid co-treated with INS protein co-treated with Dexamethasone co-treated with 1-Methyl-3-isobutylxanthine co-treated with Rosiglitazone] results in increased susceptibility to bisphenol A] which results in decreased expression of KLF12 mRNA (PMID 35504463)
- [[the compound co-treated with Pantothenic Acid co-treated with INS protein co-treated with Dexamethasone co-treated with 1-Methyl-3-isobutylxanthine co-treated with Rosiglitazone] results in increased susceptibility to bisphenol A] which results in decreased expression of KLHL18 mRNA (PMID 35504463)
- [[the compound co-treated with Pantothenic Acid co-treated with INS protein co-treated with Dexamethasone co-treated with 1-Methyl-3-isobutylxanthine co-treated with Rosiglitazone] results in increased susceptibility to bisphenol A] which results in decreased expression of KLHL42 mRNA (PMID 35504463)
- [[the compound co-treated with Pantothenic Acid co-treated with INS protein co-treated with Dexamethasone co-treated with 1-Methyl-3-isobutylxanthine co-treated with Rosiglitazone] results in increased susceptibility to bisphenol A] which results in decreased expression of KMT2A mRNA (PMID 35504463)
- [[the compound co-treated with Pantothenic Acid co-treated with INS protein co-treated with Dexamethasone co-treated with 1-Methyl-3-isobutylxanthine co-treated with Rosiglitazone] results in increased susceptibility to bisphenol A] which results in decreased expression of KMT2D mRNA (PMID 35504463)
- [[the compound co-treated with Pantothenic Acid co-treated with INS protein co-treated with Dexamethasone co-treated with 1-Methyl-3-isobutylxanthine co-treated with Rosiglitazone] results in increased susceptibility to bisphenol A] which results in decreased expression of L1CAM mRNA (PMID 35504463)
- [[the compound co-treated with Pantothenic Acid co-treated with INS protein co-treated with Dexamethasone co-treated with 1-Methyl-3-isobutylxanthine co-treated with Rosiglitazone] results in increased susceptibility to bisphenol A] which results in decreased expression of LAMA5 mRNA (PMID 35504463)
- [[the compound co-treated with Pantothenic Acid co-treated with INS protein co-treated with Dexamethasone co-treated with 1-Methyl-3-isobutylxanthine co-treated with Rosiglitazone] results in increased susceptibility to bisphenol A] which results in decreased expression of LAMB3 mRNA (PMID 35504463)
- [[the compound co-treated with Pantothenic Acid co-treated with INS protein co-treated with Dexamethasone co-treated with 1-Methyl-3-isobutylxanthine co-treated with Rosiglitazone] results in increased susceptibility to bisphenol A] which results in decreased expression of LAYN mRNA (PMID 35504463)
- [[the compound co-treated with Pantothenic Acid co-treated with INS protein co-treated with Dexamethasone co-treated with 1-Methyl-3-isobutylxanthine co-treated with Rosiglitazone] results in increased susceptibility to bisphenol A] which results in decreased expression of LBH mRNA (PMID 35504463)
- [[the compound co-treated with Pantothenic Acid co-treated with INS protein co-treated with Dexamethasone co-treated with 1-Methyl-3-isobutylxanthine co-treated with Rosiglitazone] results in increased susceptibility to bisphenol A] which results in decreased expression of LCOR mRNA (PMID 35504463)
- [[the compound co-treated with Pantothenic Acid co-treated with INS protein co-treated with Dexamethasone co-treated with 1-Methyl-3-isobutylxanthine co-treated with Rosiglitazone] results in increased susceptibility to bisphenol A] which results in decreased expression of LCP1 mRNA (PMID 35504463)
- [[the compound co-treated with Pantothenic Acid co-treated with INS protein co-treated with Dexamethasone co-treated with 1-Methyl-3-isobutylxanthine co-treated with Rosiglitazone] results in increased susceptibility to bisphenol A] which results in decreased expression of LCTL mRNA (PMID 35504463)
- [[the compound co-treated with Pantothenic Acid co-treated with INS protein co-treated with Dexamethasone co-treated with 1-Methyl-3-isobutylxanthine co-treated with Rosiglitazone] results in increased susceptibility to bisphenol A] which results in decreased expression of LIF mRNA (PMID 35504463)
- [[the compound co-treated with Pantothenic Acid co-treated with INS protein co-treated with Dexamethasone co-treated with 1-Methyl-3-isobutylxanthine co-treated with Rosiglitazone] results in increased susceptibility to bisphenol A] which results in decreased expression of LIMCH1 mRNA (PMID 35504463)
- [[the compound co-treated with Pantothenic Acid co-treated with INS protein co-treated with Dexamethasone co-treated with 1-Methyl-3-isobutylxanthine co-treated with Rosiglitazone] results in increased susceptibility to bisphenol A] which results in decreased expression of LMBRD2 mRNA (PMID 35504463)
- [[the compound co-treated with Pantothenic Acid co-treated with INS protein co-treated with Dexamethasone co-treated with 1-Methyl-3-isobutylxanthine co-treated with Rosiglitazone] results in increased susceptibility to bisphenol A] which results in decreased expression of LMCD1 mRNA (PMID 35504463)
- [[the compound co-treated with Pantothenic Acid co-treated with INS protein co-treated with Dexamethasone co-treated with 1-Methyl-3-isobutylxanthine co-treated with Rosiglitazone] results in increased susceptibility to bisphenol A] which results in decreased expression of LMLN mRNA (PMID 35504463)
- [[the compound co-treated with Pantothenic Acid co-treated with INS protein co-treated with Dexamethasone co-treated with 1-Methyl-3-isobutylxanthine co-treated with Rosiglitazone] results in increased susceptibility to bisphenol A] which results in decreased expression of LNPEP mRNA (PMID 35504463)
- [[the compound co-treated with Pantothenic Acid co-treated with INS protein co-treated with Dexamethasone co-treated with 1-Methyl-3-isobutylxanthine co-treated with Rosiglitazone] results in increased susceptibility to bisphenol A] which results in decreased expression of LPP mRNA (PMID 35504463)
- [[the compound co-treated with Pantothenic Acid co-treated with INS protein co-treated with Dexamethasone co-treated with 1-Methyl-3-isobutylxanthine co-treated with Rosiglitazone] results in increased susceptibility to bisphenol A] which results in decreased expression of LRIG2 mRNA (PMID 35504463)
- [[the compound co-treated with Pantothenic Acid co-treated with INS protein co-treated with Dexamethasone co-treated with 1-Methyl-3-isobutylxanthine co-treated with Rosiglitazone] results in increased susceptibility to bisphenol A] which results in decreased expression of LRRC1 mRNA (PMID 35504463)
- [[the compound co-treated with Pantothenic Acid co-treated with INS protein co-treated with Dexamethasone co-treated with 1-Methyl-3-isobutylxanthine co-treated with Rosiglitazone] results in increased susceptibility to bisphenol A] which results in decreased expression of LRRC4 mRNA (PMID 35504463)
- [[the compound co-treated with Pantothenic Acid co-treated with INS protein co-treated with Dexamethasone co-treated with 1-Methyl-3-isobutylxanthine co-treated with Rosiglitazone] results in increased susceptibility to bisphenol A] which results in decreased expression of LTBP4 mRNA (PMID 35504463)
- [[the compound co-treated with Pantothenic Acid co-treated with INS protein co-treated with Dexamethasone co-treated with 1-Methyl-3-isobutylxanthine co-treated with Rosiglitazone] results in increased susceptibility to bisphenol A] which results in decreased expression of LYN mRNA (PMID 35504463)
- [[the compound co-treated with Pantothenic Acid co-treated with INS protein co-treated with Dexamethasone co-treated with 1-Methyl-3-isobutylxanthine co-treated with Rosiglitazone] results in increased susceptibility to bisphenol A] which results in decreased expression of MAGI1 mRNA (PMID 35504463)
- [[the compound co-treated with Pantothenic Acid co-treated with INS protein co-treated with Dexamethasone co-treated with 1-Methyl-3-isobutylxanthine co-treated with Rosiglitazone] results in increased susceptibility to bisphenol A] which results in decreased expression of MAOB mRNA (PMID 35504463)
- [[the compound co-treated with Pantothenic Acid co-treated with INS protein co-treated with Dexamethasone co-treated with 1-Methyl-3-isobutylxanthine co-treated with Rosiglitazone] results in increased susceptibility to bisphenol A] which results in decreased expression of MAP1B mRNA (PMID 35504463)
- [[the compound co-treated with Pantothenic Acid co-treated with INS protein co-treated with Dexamethasone co-treated with 1-Methyl-3-isobutylxanthine co-treated with Rosiglitazone] results in increased susceptibility to bisphenol A] which results in decreased expression of MAP3K1 mRNA (PMID 35504463)
- [[the compound co-treated with Pantothenic Acid co-treated with INS protein co-treated with Dexamethasone co-treated with 1-Methyl-3-isobutylxanthine co-treated with Rosiglitazone] results in increased susceptibility to bisphenol A] which results in decreased expression of MAST4 mRNA (PMID 35504463)
- [[the compound co-treated with Pantothenic Acid co-treated with INS protein co-treated with Dexamethasone co-treated with 1-Methyl-3-isobutylxanthine co-treated with Rosiglitazone] results in increased susceptibility to bisphenol A] which results in decreased expression of MATN2 mRNA (PMID 35504463)
- [[the compound co-treated with Pantothenic Acid co-treated with INS protein co-treated with Dexamethasone co-treated with 1-Methyl-3-isobutylxanthine co-treated with Rosiglitazone] results in increased susceptibility to bisphenol A] which results in decreased expression of MEF2C mRNA (PMID 35504463)
- [[the compound co-treated with Pantothenic Acid co-treated with INS protein co-treated with Dexamethasone co-treated with 1-Methyl-3-isobutylxanthine co-treated with Rosiglitazone] results in increased susceptibility to bisphenol A] which results in decreased expression of MEGF10 mRNA (PMID 35504463)

Compound: Biotin (MeSH D001710)
